Reaction: Reduced acceptor (MNXM1102420) + benzoyl-CoA (MNXM1363941) + 2 ATP (MNXM3) + 2 H2O (WATER) = cyclohexa-1,5-diene-1-carbonyl-CoA (MNXM1657) + 2 ADP (MNXM40333) + Acceptor (MNXM8975) + 2 phosphate (MNXM9)
Not balanced or not checked.
Compounds:
- Reduced acceptor (MNXM1102420; sabiorkM:3063)
- benzoyl-CoA (MNXM1363941; chebi:57369), C28H36N7O17P3S, charge -4, SMILES CC(C)(COP(=O)([O-])OP(=O)([O-])OC[C@H]1O[C@@H](N2C=NC3=C2N=CN=C3N)[C@H](O)[C@@H]1OP(=O)([O-])[O-])[C@@H](O)C(=O)NCCC(=O)NCCSC(=O)C1=CC=CC=C1
- ATP (MNXM3; chebi:30616), C10H12N5O13P3, charge -4, SMILES NC1=NC=NC2=C1N=CN2[C@@H]1O[C@H](COP(=O)([O-])OP(=O)([O-])OP(=O)([O-])[O-])[C@@H](O)[C@H]1O
- H2O (WATER; mnx:WATER), H2O, charge 0, SMILES [H]O[H]
- cyclohexa-1,5-diene-1-carbonyl-CoA (MNXM1657; chebi:57374), C28H38N7O17P3S, charge -4, SMILES CC(C)(COP(=O)([O-])OP(=O)([O-])OC[C@H]1O[C@@H](N2C=NC3=C2N=CN=C3N)[C@H](O)[C@@H]1OP(=O)([O-])[O-])[C@@H](O)C(=O)NCCC(=O)NCCSC(=O)C1=CCCC=C1
- ADP (MNXM40333; chebi:456216), C10H12N5O10P2, charge -3, SMILES NC1=NC=NC2=C1N=CN2[C@@H]1O[C@H](COP(=O)([O-])OP(=O)([O-])[O-])[C@@H](O)[C@H]1O
- Acceptor (MNXM8975; keggC:C00028)
- phosphate (MNXM9; chebi:43474), HO4P, charge -2, SMILES [H]OP(=O)([O-])[O-]

The same reaction in each source database:
- SABIO-RK: 2 ATP + 2 H2O + Benzoyl-CoA + Reduced acceptor = 2 ADP + 2 Phosphate + Acceptor + S-1,5-Cyclohexadiene-1-carboxylate coenzymeA

Names: benzoyl-CoA reductase
EC numbers: 1.3.7.8 (benzoyl-CoA reductase)
Source identifiers: SABIO-RK 8652
MetaNetX MNXR151513
